Regulated operon: ydiRS-ydjA
Species: Bacillus subtilis 168
Database: DBTBS 4.1

Genes
Genes Synonyms Direction Genome position Function COG ID
ydiR
+ 659623..660564

 
ydiS
+ 660596..661627 COG1401V
ydjA
+ 661630..663027

 

Operon evidence: Northern blotting (4.0 kb transcript)
Reference: Ohshima H, et al. (2002)

Promoters

No Data

Terminator

No Data
